ribonuclease M5
EC 3.1.26.8
Class: Hydrolases > Acting on ester bonds > Endoribonucleases producing 5'-phosphomonoesters
Also called: RNase M5; 5S ribosomal maturation nuclease; 5S ribosomal RNA maturation endonuclease

Reaction
* Endonucleolytic cleavage of RNA, removing 21 and 42 nucleotides, respectively, from the 5'- and 3'-termini of a 5S-rRNA precursor

Comment
* Converts the 5S-rRNA precursor from Bacillus subtilis into 5S-rRNA, with 5'-phosphate and 3'-hydroxy groups.

Orthologs
* ribonuclease M5 (rnmV, K05985)

History
* EC 3.1.26.8 created 1986

References
* Sogin ML et al. Partial purification and properties of a ribosomal RNA maturation endonuclease from Bacillus subtilis. J Biol Chem 252:1350-7 (1977) PMID:402365
